MNXR164152: 3-galactosyl-N-acetylglucosaminide 4-alpha-L-fucosyltransferase

Reaction: 2 GDP (MNXM1103285) + 2 H(+) (MNXM1) + a beta-D-Gal-(1->3)-[alpha-L-Fuc-(1->4)]-beta-D-GlcNAc-(1->2)-alpha-D-Man-(1->3)-[beta-D-Gal-(1->3)-[alpha-L-Fuc-(1->4)]-beta-D-GlcNAc-(1->2)-alpha-D-Man-(1->6)]-[beta-D-Xyl-(1->2)]-beta-D-Man-(1->4)-beta-D-GlcNAc-(1->4)-[alpha-L-Fuc-(1->3)]-beta-D-GlcNAc-N-Asn-[protein] (MNXM743931) = 2 GDP-beta-L-fucose (MNXM1364176) + a beta-D-Gal-(1->3)-beta-D-GlcNAc-(1->2)-alpha-D-Man-(1->3)-[beta-D-Gal-(1->3)-beta-D-GlcNAc-(1->2)-alpha-D-Man-(1->6)]-[beta-D-Xyl-(1->2)]-beta-D-Man-(1->4)-beta-D-GlcNAc-(1->4)-[alpha-L-Fuc-(1->3)]-beta-D-GlcNAc-N-Asn-[protein] (MNXM743930)
Mass and charge balanced.
Compounds:
- GDP (MNXM1103285; chebi:58189), C10H12N5O11P2, charge -3, SMILES NC1=NC2=C(N=CN2[C@@H]2O[C@H](COP(=O)([O-])OP(=O)([O-])[O-])[C@@H](O)[C@H]2O)C(=O)N1
- H(+) (MNXM1; mnx:PROTON), H, charge 1, SMILES [H+]
- a beta-D-Gal-(1->3)-[alpha-L-Fuc-(1->4)]-beta-D-GlcNAc-(1->2)-alpha-D-Man-(1->3)-[beta-D-Gal-(1->3)-[alpha-L-Fuc-(1->4)]-beta-D-GlcNAc-(1->2)-alpha-D-Man-(1->6)]-[beta-D-Xyl-(1->2)]-beta-D-Man-(1->4)-beta-D-GlcNAc-(1->4)-[alpha-L-Fuc-(1->3)]-beta-D-GlcNAc-N-Asn-[protein] (MNXM743931; metacycM:Man3-GlcNAc4-Xyl-Fuc3-Gal2-Proteins), C89H146N6O63*2, charge 0, SMILES [*]N[C@@H](CC(=O)N[C@@H]1O[C@H](CO)[C@@H](O[C@@H]2O[C@H](CO)[C@@H](O[C@@H]3O[C@H](CO[C@H]4O[C@H](CO)[C@@H](O)[C@H](O)[C@@H]4O[C@H]4O[C@H](CO)[C@@H](O[C@@H]5O[C@@H](C)[C@@H](O)[C@@H](O)[C@@H]5O)[C@H](O[C@@H]5O[C@H](CO)[C@H](O)[C@H](O)[C@H]5O)[C@H]4NC(C)=O)[C@@H](O)[C@H](O[C@H]4O[C@H](CO)[C@@H](O)[C@H](O)[C@@H]4O[C@@H]4O[C@H](CO)[C@@H](O[C@@H]5O[C@@H](C)[C@@H](O)[C@@H](O)[C@@H]5O)[C@H](O[C@@H]5O[C@H](CO)[C@H](O)[C@H](O)[C@H]5O)[C@H]4NC(C)=O)[C@@H]3O[C@@H]3OC[C@@H](O)[C@H](O)[C@H]3O)[C@H](O)[C@H]2NC(C)=O)[C@H](O[C@@H]2O[C@@H](C)[C@@H](O)[C@@H](O)[C@@H]2O)[C@H]1NC(C)=O)C([*])=O
- GDP-beta-L-fucose (MNXM1364176; chebi:57273), C16H23N5O15P2, charge -2, SMILES C[C@@H]1O[C@H](OP(=O)([O-])OP(=O)([O-])OC[C@H]2O[C@@H](N3C=NC4=C3N=C(N)NC4=O)[C@H](O)[C@@H]2O)[C@@H](O)[C@H](O)[C@@H]1O
- a beta-D-Gal-(1->3)-beta-D-GlcNAc-(1->2)-alpha-D-Man-(1->3)-[beta-D-Gal-(1->3)-beta-D-GlcNAc-(1->2)-alpha-D-Man-(1->6)]-[beta-D-Xyl-(1->2)]-beta-D-Man-(1->4)-beta-D-GlcNAc-(1->4)-[alpha-L-Fuc-(1->3)]-beta-D-GlcNAc-N-Asn-[protein] (MNXM743930; metacycM:Man3-GlcNAc4-Xyl-Fuc-Gal2-Proteins), C77H126N6O55*2, charge 0, SMILES [*]N[C@@H](CC(=O)N[C@@H]1O[C@H](CO)[C@@H](O[C@@H]2O[C@H](CO)[C@@H](O[C@@H]3O[C@H](CO[C@H]4O[C@H](CO)[C@@H](O)[C@H](O)[C@@H]4O[C@H]4O[C@H](CO)[C@@H](O)[C@H](O[C@@H]5O[C@H](CO)[C@H](O)[C@H](O)[C@H]5O)[C@H]4NC(C)=O)[C@@H](O)[C@H](O[C@H]4O[C@H](CO)[C@@H](O)[C@H](O)[C@@H]4O[C@@H]4O[C@H](CO)[C@@H](O)[C@H](O[C@@H]5O[C@H](CO)[C@H](O)[C@H](O)[C@H]5O)[C@H]4NC(C)=O)[C@@H]3O[C@@H]3OC[C@@H](O)[C@H](O)[C@H]3O)[C@H](O)[C@H]2NC(C)=O)[C@H](O[C@@H]2O[C@@H](C)[C@@H](O)[C@@H](O)[C@@H]2O)[C@H]1NC(C)=O)C([*])=O
EC numbers: 2.4.1.65 (3-galactosyl-N-acetylglucosaminide 4-alpha-L-fucosyltransferase)

The same reaction in each source database:
- MetaCyc RXN-19011: 2 GDP-beta-L-fucose + a beta-D-Gal-(1->3)-beta-D-GlcNAc-(1->2)-alpha-D-Man-(1->3)-[beta-D-Gal-(1->3)-beta-D-GlcNAc-(1->2)-alpha-D-Man-(1->6)]-[beta-D-Xyl-(1->2)]-beta-D-Man-(1->4)-beta-D-GlcNAc-(1->4)-[alpha-L-Fuc-(1->3)]-beta-D-GlcNAc-N-Asn-[protein] => a beta-D-Gal-(1->3)-[alpha-L-Fuc-(1->4)]-beta-D-GlcNAc-(1->2)-alpha-D-Man-(1->3)-[beta-D-Gal-(1->3)-[alpha-L-Fuc-(1->4)]-beta-D-GlcNAc-(1->2)-alpha-D-Man-(1->6)]-[beta-D-Xyl-(1->2)]-beta-D-Man-(1->4)-beta-D-GlcNAc-(1->4)-[alpha-L-Fuc-(1->3)]-beta-D-GlcNAc-N-Asn-[protein] + 2 GDP + 2 H+
- ModelSEED rxn44846: 2 GDP-beta-L-fucose + Man3-GlcNAc4-Xyl-Fuc-Gal2-Proteins = 2 GDP + Man3-GlcNAc4-Xyl-Fuc3-Gal2-Proteins
